Porphyrin metabolism in Saccharomyces cerevisiae S288C
Subsystem of OptFlux repository model iTO977, a genome-scale metabolic model of Saccharomyces cerevisiae S288C. It holds 9 reactions and 9 genes.

1. Porphobilinogen synthase, EC 4.2.1.24
   2 5-aminolevulinate_C5H9NO3 -> porphobilinogen_C10H14N2O4  (cytoplasm)
   Genes: HEM2 [YGL040C]

2. Porphobilinogen deaminase, EC 2.5.1.61
   4 porphobilinogen_C10H14N2O4 -> 4 NH3_H3N + hydroxymethylbilane_C40H46N4O17  (cytoplasm)
   Genes: HEM3 [YDL205C]

3. Uroporphyrinogen-III synthase, EC 4.2.1.75
   hydroxymethylbilane_C40H46N4O17 -> uroporphyrinogen III_C40H44N4O16  (cytoplasm)
   Genes: HEM4 [YOR278W]

4. Uroporphyrinogen-III C-methyltransferase, EC 2.1.1.107
   uroporphyrinogen III_C40H44N4O16 + S-adenosyl-L-methionine_C15H22N6O5S -> sirohydrochlorin_C42H46N4O16 + S-adenosyl-L-homocysteine_C14H20N6O5S  (cytoplasm)
   Genes: MET1 [YKR069W]

5. Uroporphyrinogen decarboxylase, EC 4.1.1.37
   uroporphyrinogen III_C40H44N4O16 -> coproporphyrinogen_C36H44N4O8 + 4 CO2_CO2  (cytoplasm)
   Genes: HEM12 [YDR047W]

6. Coproporphyrinogen III oxidase, EC 1.3.3.3
   coproporphyrinogen_C36H44N4O8 + oxygen -> 2 CO2_CO2 + protoporphyrinogen_C34H40N4O4  (cytoplasm)
   Genes: HEM13 [YDR044W]

7. 5-aminolevulinate synthase, mitochondrial, EC 2.3.1.37
   succinyl-CoA_C25H40N7O19P3S + glycine_C2H5NO2 -> 5-aminolevulinate_C5H9NO3 + CO2_CO2 + coenzyme A_C21H36N7O16P3S  (mitochondrion)
   Genes: HEM1 [YDR232W]

8. Protoporphyrinogen oxidase, EC 1.3.3.4
   protoporphyrinogen_C34H40N4O4 [mitochondrion] + oxygen [cytoplasm] -> protoporphyrin_C34H34N4O4 [mitochondrion]
   Genes: HEM14 [YER014W]

9. Ferrochelatase, mitochondrial, EC 4.99.1.1
   protoporphyrin_C34H34N4O4 -> heme  (mitochondrion)
   Genes: HEM15 [YOR176W]